Pathway figure: TEdeff-induced immunotherapy resistance
Paper: Defective transcription elongation in a subset of cancers confers immunotherapy resistance. Vishnu Modur, et al. Nat Commun. 2018;9:4410. PMC6199328, F8
Automatic matches of the figure's words to Homo sapiens gene names (unchecked): DAXX, FADD, JAK1, JAK2, CASP8, STAT1, STAT3

Caption: A model of TEdeff-induced immunotherapy resistance. Intact transcriptional fidelity is essential for the baseline and cytokine (e.g. IFN)-inducible expression of the inflammatory response pathways that prime the tumor cell for cytolytic cell attack (left). However, in TEdeff cells, transcription elongation defects lead to the expression of spurious transcripts and poor nuclear export of the inflammatory response pathway genes. This, in turn, severely reduces the sensitivity of the tumor cell to the cytolytic T and NK cell-mediated anti-tumor mechanisms (right)
